isorenieratene biosynthesis I (actinobacteria)

4 reactions in ModelSEED biochemistry, ordered through shared intermediates.

1. carotenoid beta-end group lyase (decyclizing) (rxn03646): Lycopene => gamma-Carotene. EC 5.5.1.19
2. carotenoid beta-end group lyase (decyclizing) (rxn11574): gamma-Carotene => beta-Carotene. EC 5.5.1.19
3. unnamed reaction (rxn43945): beta-Carotene + 2 Acceptor <=> beta-Isorenieratene + 2 Donor-H2
4. unnamed reaction (rxn42220): beta-Isorenieratene + 2 Acceptor <=> Isorenieratene + 2 Donor-H2. EC 1.3.99.39

Classes: Isorenieratene Biosynthesis; C40 Carotenoid Biosynthesis; Tetraterpenoid Biosynthesis; Carotenoid Biosynthesis; Terpenoid Biosynthesis; Secondary Metabolite Biosynthesis

Contains: β-carotene biosynthesis